Kinetic measurements of one enzymatic reaction
Saccharomyces cerevisiae: enzyme, GGC1 (P38988). Source: Identification of the mitochondrial GTP/GDP transporter in Saccharomyces cerevisiae (PMID 14998997).
  - forward direction
  - forward direction; inhibited by GDP
  - forward direction; inhibited by dGDP
  - forward direction; inhibited by dGTP
  - forward direction; inhibited by Guanosine 5'-tetraphosphate
  - forward direction; inhibited by IDP
  - forward direction; inhibited by ITP
  - forward direction; inhibited by TDP
  - forward direction; inhibited by dTTP
  - forward direction; inhibited by UDP
  - forward direction; inhibited by UTP
  - forward direction; inhibited by dUDP
  - forward direction; inhibited by dUTP

Reaction: GTP <-> GTP (SABIO-RK)